1-deoxy-D-xylulose 5-phosphate reductoisomerase (gene DXR, UniProt Q83GY8, HMDBP12264); also called DXP reductoisomerase, 1-deoxyxylulose-5-phosphate reductoisomerase, 2-C-methyl-D-erythritol 4-phosphate synthase

Organism: Tropheryma whipplei str. Twist
EC: 1.1.1.267
Specific function: Catalyzes the NADP-dependent rearrangement and reduction of 1-deoxy-D-xylulose-5-phosphate (DXP) to 2-C-methyl-D-erythritol 4-phosphate (MEP).
Domains: DXP_redisom_C (PF08436), DXP_reductoisom (PF02670), DXPR_C (PF13288)

Pathways:
Biosynthesis of secondary metabolites (map01110); isopentenyl diphosphate biosynthesis via DXP pathway; Terpenoid backbone biosynthesis (map00900)

Associated metabolites:
2-C-Methyl-D-erythritol

Gene Ontology:
Biological process: terpenoid biosynthetic process; isopentenyl diphosphate biosynthetic process, methylerythritol 4-phosphate pathway
Molecular function: metal ion binding; NADPH binding; 1-deoxy-D-xylulose-5-phosphate reductoisomerase activity

References:
PMID 12902375